BRCA1: innate immunity interactions
Curated in InnateDB. Organism: Homo sapiens.

BRCA1 physically associates with HSPD1 (physical association). pull down, epithelial cell, embryonic kidney cell line, PMID 21988832